Chorismate biosynthesis in Methanosphaerula palustris (strain ATCC BAA-1556 / DSM 19958 / E1-9c)

Class: Metabolic intermediate biosynthesis

Member: 3-phosphoshikimate 1-carboxyvinyltransferase, gene aroA (Mpal_2606), UniProt B8GF70, EC 2.5.1.19
  3-phosphoshikimate + phosphoenolpyruvate => 5-O-(1-carboxyvinyl)-3-phosphoshikimate + phosphate [RHEA:21256]
  Location: Cytoplasm
  Function: Catalyzes the transfer of the enolpyruvyl moiety of phosphoenolpyruvate (PEP) to the 5-hydroxyl of shikimate-3-phosphate (S3P) to produce enolpyruvyl shikimate-3-phosphate and inorganic phosphate.
  Evidence for the pathway: by sequence model
